Organism: Klebsiella pneumoniae subsp. pneumoniae (strain ATCC 700721 / MGH 78578)

Member: S-adenosylmethionine:tRNA ribosyltransferase-isomerase, gene queA (KPN78578_03470), UniProt A6T5D7, EC 2.4.99.17
  7-aminomethyl-7-carbaguanosine(34) in tRNA + S-adenosyl-L-methionine = epoxyqueuosine(34) in tRNA + adenine + L-methionine + 2 H(+) [RHEA:32155]
  Location: Cytoplasm
  Evidence for the pathway: by sequence model
Member: NADPH-dependent 7-cyano-7-deazaguanine reductase, gene queF (KPN78578_30770), UniProt A6TD67, EC 1.7.1.13
  7-aminomethyl-7-carbaguanine + 2 NADP(+) = 7-cyano-7-carbaguanine + 2 NADPH + 3 H(+) [RHEA:13409]
  Location: Cytoplasm
  Function: Catalyzes the NADPH-dependent reduction of 7-cyano-7-deazaguanine (preQ0) to 7-aminomethyl-7-deazaguanine (preQ1).
  Evidence for the pathway: by sequence model
Member: Queuine tRNA-ribosyltransferase, gene tgt (KPN78578_03480), UniProt A6T5D8, EC 2.4.2.29
  7-aminomethyl-7-carbaguanine + guanosine(34) in tRNA = 7-aminomethyl-7-carbaguanosine(34) in tRNA + guanine [RHEA:24104]
  Cofactors: Zn(2+)
  Evidence for the pathway: by sequence model

Pathway: tRNA-queuosine biosynthesis (trna modification) in Klebsiella pneumoniae subsp. pneumoniae (strain ATCC 700721 / MGH 78578).
